SynGO synapse annotation of Efnb2
Organism: Mus musculus
Type: Gene Ontology causal activity model
Rationale: Absence of EphB2 results in a reduction of functional synaptically localized NMDARs Fig. 3F. Synaptic NMDA-mediated current was reduced in dentate granule neurons in EphB2 null mice. Fig. 4 and quantification in Table 1. Immunogold labeling of NMDAR1 in dendritic spines of EphB2-/- dentate granule neurons showed a 40% reduction in NMDAR1 levels associated with the postsynaptic density (PSD). Overall NMDAR1 labeling within dentate dendrites compared with controls were normal, and total hippocampal levels of NMDAR1 were similar between control and EphB2-/-. Fig 1. No expression abnormalities for NMDAR1 in EphB2 KO mice, in agreement with the overall normal NMDAR1 labeling in Fig.4. Experimental description: For each mutation (m), indicated genotypes were obtained from intercrosses of (+/+) or (+/m) mice with (m/m) animals, maintained on either 129SV/cp or outbred backgrounds. Mice homozygous for the null allele of EphB2 gene were designated EphB2-/-, whereas mice homozygous for a targeted mutation of EphB2 lacking the kinase SAM and PDZ binding sites were designated EphB2N2/N2, as previously described (Henkemeyer et al., 1996).

Annotated activities:
1. activity of Efnb2 [cell-based assay, confocal microscopy, electron microscopy, electrophysiology assay, field potential recording, immunodetection assay, knockout, microscopy: PMID 11754836]
   part of: regulation of postsynaptic membrane neurotransmitter receptor levels (occurs in glutamatergic synapse (part of hippocampal formation)) [PMID 11754836]
2. activity of Efnb2 [cell-based assay, confocal microscopy, electron microscopy, electrophysiology assay, field potential recording, immunodetection assay, knockout, microscopy: PMID 11754836]
   part of: regulation of postsynaptic membrane neurotransmitter receptor levels (occurs in Schaffer collateral - CA1 synapse) [PMID 11754836]

Gene products: Efnb2